Reaction: 2 a reduced ferredoxin [iron-sulfur] cluster (MNXM169) + 2 H(+) (MNXM1) + O2 (MNXM735438) + 14alpha-Hydroxymethylsteroid (MNXM814702) = 2 an oxidized ferredoxin [iron-sulfur] cluster (MNXM178) + 14alpha-Formylsteroid (MNXM814703) + 2 H2O (WATER)
Mass and charge balanced.
Compounds:
- a reduced ferredoxin [iron-sulfur] cluster (MNXM169; metacycM:Reduced-ferredoxins), Fe2S2*8, charge 1, SMILES [*][*][Fe+2]1([*][*])[S-2][Fe+3]([*][*])([*][*])[S-2]1
- H(+) (MNXM1; mnx:PROTON), H, charge 1, SMILES [H+]
- O2 (MNXM735438; chebi:15379), O2, charge 0, SMILES O=O
- 14alpha-Hydroxymethylsteroid (MNXM814702; keggC:C21920), C20H34O, charge 0, SMILES CC12CCCCC1CCC1C2CCC2(C)CCC[C@@]12CO
- an oxidized ferredoxin [iron-sulfur] cluster (MNXM178; metacycM:Oxidized-ferredoxins), Fe2S2*8, charge 2, SMILES [*][*][Fe+3]1([*][*])[S-2][Fe+3]([*][*])([*][*])[S-2]1
- 14alpha-Formylsteroid (MNXM814703; keggC:C21921), C20H32O, charge 0, SMILES CC12CCCCC1CCC1C2CCC2(C)CCC[C@@]12C=O
- H2O (WATER; mnx:WATER), H2O, charge 0, SMILES [H]O[H]

The same reaction in each source database:
- KEGG: 14alpha-Hydroxymethylsteroid + 2 Reduced ferredoxin + 2 H+ + Oxygen <=> 14alpha-Formylsteroid + 2 Oxidized ferredoxin + 2 H2O

Names: sterol 14alpha-demethylase (ferredoxin)
EC numbers: 1.14.15.36 (sterol 14alpha-demethylase (ferredoxin))
Source identifiers: KEGG R12321
MetaNetX MNXR163775
